Reaction: S-adenosyl-L-methionine zwitterion (CHEBI:59789) + hydron (CHEBI:15378) => S-adenosylmethioninaminium (CHEBI:57443) + carbon dioxide (CHEBI:16526)

Mechanism proposal 1 (rating 3 of 3): The pyruvoyl moiety functions as an electron sink for the catalytic decarboxylation reaction in a manner similar to that of the cofactor PLP. The substrate AdoMet binds to the enzyme through a Schiff base to the active site pyruvoyl group. The decarboxylation reaction proceeds with the pair of electrons from the leaving group (CO2) delocalised into the pyruvoyl group. An acidic residue, likely Cys82, protonates the C-alpha carbon of the substrate to generate the imine intermediate. The imine is further hydrolysed to release the product dcAdoMet.
Step 1. 
Step 2. 
Step 3. 
Step 4. 
Step 5. 
Step 6. 
Step 7. 
Step 8. 
Step 9. 
Step 10. 
Step 11. 
Step 12. 
Step 13. 
Step 14. 
References: (PMID:10029540); (PMID:19997761); (PMID:10378277); (PMID:20095968)

Catalytic residues:
- Glu67 (Glu67 in PDB 1jen chain B, CATH 3.30.360.50): 
- Ser229 (Ser229 in PDB 1jen chain A, CATH 3.60.90.10): 
- His243 (His243 in PDB 1jen chain A, CATH 3.60.90.10): 
- Ser68 (X68 in PDB 1jen chain A), ptm, Pyr: covalently attached, electron shuttle
- Cys82 (Cys82 in PDB 1jen chain A, CATH 3.60.90.10): proton shuttle (general acid/base)

The enzyme is adenosylmethionine decarboxylase (eukaryotic) (EC 4.1.1.50), M-CSA entry 575. Reference protein: AMD1 (P17707) of Homo sapiens (Human).
S-Adenosylmethionine decarboxylase (AdoMetDC) is a critical regulatory enzyme in the polyamine synthetic pathway, and has been the subject of biochemical studies spanning several decades. AdoMetDC is a target for drug design against cancer, parasitic infection, and a variety of hyperproliferative disorders and has several intriguing biochemical features such as an unusual self-cleavage reaction, a covalently bound reactive pyruvoyl group, allosteric activation, and high in vivo degradation rates. AdoMetDC catalyses the removal of the carboxylate group from S-adenosylmethionine (AdoMet) to form (5-deoxy-5-adenosyl)(3-aminopropyl) methylsulfonium salt (dcAdoMet), which is committed to act as the n-propylamine group donor for the synthesis of the polyamines spermidine and spermine from the diamine putrescine. These polyamines have been shown to be involved in the initiation and maintenance of proliferative states, and are crucial for cell growth and differentiation. AdoMetDC is a control point within the polyamine pathway, and its activity is highly regulated during the cell cycle via multiple mechanisms. Deregulation of this pathway has been associated with several types of cancers. The unusual catalytic mechanism of AdoMetDC involves a covalently bound pyruvoyl group instead of the cofactor pyridoxal-5-phosphate (PLP). This pyruvoyl group is generated in a post-translation modification internal serinolysis reaction.
